MNXR105688: Y+LAT2 Utilized transport

Reaction: Na(+) [side 1] + L-isoleucine [side 2] + L-tryptophan [side 1] = Na(+) [side 2] + L-isoleucine [side 1] + L-tryptophan [side 2]
Mass and charge balanced. Transport between compartments.
Compounds:
- Na(+) (MNXM27; chebi:29101), Na, charge 1, SMILES [Na+]
- L-isoleucine (MNXM728337; chebi:58045), C6H13NO2, charge 0, SMILES CC[C@H](C)[C@H]([NH3+])C(=O)[O-]
- L-tryptophan (MNXM741553; chebi:57912), C11H12N2O2, charge 0, SMILES [NH3+][C@@H](CC1=CNC2=C1C=CC=C2)C(=O)[O-]

The same reaction in each source database:
- BiGG r1761 (Y+LAT2 Utilized transport): Sodium [cytosol] + L-Tryptophan [cytosol] + L-Isoleucine [extracellular] = L-Isoleucine [cytosol] + Sodium [extracellular] + L-Tryptophan [extracellular]
- VMH r1761: Sodium [extracellular] + L-isoleucine [cytosol] + L-tryptophan [extracellular] => Sodium [cytosol] + L-isoleucine [extracellular] + L-tryptophan [cytosol]
